Candidate Homo sapiens genes, from OCR of the figure and alias matching: ATF4, DDIT3, PPP1R15A

Caption: Schematic of the UPR cycle. The UPR encompasses at least three pathways that are activated by the accumulation of unfolded or misfolded proteins. The PERK pathway is one of these and is activated by phosphorylation of the eIF2α protein to suppress global protein synthesis while activating expression of a series of transcription factors, including ATF4 and CHOP. CHOP expression is an important marker of PERK pathway activation, but our data suggest that it is unlikely to be a rate-limiting step. Nonetheless, CHOP expression is an obligatory step, which induces GADD34 expression, leading to dephosphorylation of phospho-eIF2α and the resumption of global protein synthesis. At this point of rekindled ribosome assembly, stochastic processes, such as the loss of calcium from endoplasmic reticulum stores, ATP depletion, redox changes/oxidative stress, or increased metabolism mediated by extrinsic growth factor signaling through cell surface receptors, may render cells transiently vulnerable to cell death as they attempt to restore normal cell function, leading to context-dependent and cell type-specific demise. In the event that cells reestablish homeostasis, subsequent metabolic events, such as the expression of a mutant protein in the case of rsh mice, cause protein aggregation and drive another UPR cycle and another period of stochastic vulnerability as the cell emerges from the UPR. Such periodic entry and exit from successive UPR cycles may continue for days or weeks or until the cell succumbs to apoptosis. Further, the more rapid or severe the accumulation of mutant proteins, the more frequently the cell activates the UPR and the greater the cumulative risk for apoptosis.
Paper: Overexpression of CHOP in Myelinating Cells Does Not Confer a Significant Phenotype under Normal or Metabolic Stress Conditions. Cherie M. Southwood, et al. J Neurosci. 2016 Jun 22;36(25):6803-6819. PMC4916253, Figure 11
Pathway figure: Schematic of the UPR cycle
